2-Amino-5-nitrothiazole
KEGG compound C19324
Also called: Aminonitrothiazole

## Properties
  Formula: C3H3N3O2S
  Exact mass: 144.9946
  Mol weight: 145.14

## Cross-references
  CAS: 121-66-4
  PubChem: 124489996
  ChEBI: 82386
